Proteome Analysis of Ground State Pluripotency
Proteome Analysis of Ground State Pluripotency. Sara Taleahmad, et al. Sci Rep. 2015;5:17985. PMC4680864, Figure 3

(Left) Hexokinase (HK) and Phosphofructokinase 1 (PFK1) enzymes become activated in response to the sharply increased glycolytic flux, which resulted in increased flux into the pentose phosphate pathway (PPP) for nucleotide synthesis. mTOR and PI3K signaling pathways controlled glycolysis-regulating enzymes that included HK and LDH. (Right) Glycolytic flux and lactate production drop rapidly and flux into the PPP decreased. Increased ROS due to decreased in expression level of antioxidant enzyme (Sod1) promoted cell proliferation in the serum condition.

Possible Homo sapiens genes, matched automatically to the figure's text: HK2, SFN, PGD, PFKP, SOD1, LDHB, MTOR, OGDH
